Pathway: UMP biosynthesis via de novo pathway
Organism: Ignicoccus hospitalis (strain KIN4/I / DSM 18386 / JCM 14125)

Class: Pyrimidine metabolism

Sub-pathway: (S)-dihydroorotate from bicarbonate
Step 2 of 3: Aspartate carbamoyltransferase catalytic subunit, gene pyrB (Igni_0044), UniProt A8A8H6, EC 2.1.3.2
  carbamoyl phosphate + L-aspartate = N-carbamoyl-L-aspartate + phosphate + H(+) [RHEA:20013]
  Function: Catalyzes the condensation of carbamoyl phosphate and aspartate to form carbamoyl aspartate and inorganic phosphate, the committed step in the de novo pyrimidine nucleotide biosynthesis pathway.
  Evidence for the pathway: by sequence model
